Reaction: secalciferol + H(+) + O2 + NADPH = calcitetrol + NADP(+) + H2O
Mass and charge balanced.
Compounds:
- secalciferol (MNXM1101169; chebi:28818), C27H44O3, charge 0, SMILES C=C1CC[C@H](O)C/C1=C/C=C1\CCC[C@]2(C)[C@@H]([C@H](C)CC[C@@H](O)C(C)(C)O)CC[C@@H]12
- H(+) (MNXM1; mnx:PROTON), H, charge 1, SMILES [H+]
- O2 (MNXM735438; chebi:15379), O2, charge 0, SMILES O=O
- NADPH (MNXM738702; chebi:57783), C21H26N7O17P3, charge -4, SMILES NC(=O)C1=CN([C@@H]2O[C@H](COP(=O)([O-])OP(=O)([O-])OC[C@H]3O[C@@H](N4C=NC5=C4N=CN=C5N)[C@H](OP(=O)([O-])[O-])[C@@H]3O)[C@@H](O)[C@H]2O)C=CC1
- calcitetrol (MNXM1104507; chebi:47799), C27H44O4, charge 0, SMILES C=C1/C(=C\C=C2/CCC[C@]3(C)[C@@H]([C@H](C)CC[C@@H](O)C(C)(C)O)CC[C@@H]23)C[C@@H](O)C[C@@H]1O
- NADP(+) (MNXM5; chebi:58349), C21H25N7O17P3, charge -3, SMILES NC(=O)C1=CC=C[N+]([C@@H]2O[C@H](COP(=O)([O-])OP(=O)([O-])OC[C@H]3O[C@@H](N4C=NC5=C4N=CN=C5N)[C@H](OP(=O)([O-])[O-])[C@@H]3O)[C@@H](O)[C@H]2O)=C1
- H2O (WATER; mnx:WATER), H2O, charge 0, SMILES [H]O[H]

The same reaction in each source database:
- BiGG: H2O H2O + Nicotinamide adenine dinucleotide phosphate + 1-alpha,24R,25-Trihydroxyvitamin D3 = H+ + Nicotinamide adenine dinucleotide phosphate - reduced + O2 O2 + 24R,25-Dihydroxyvitamin D3
- VMH: O2 + h + Nicotinamide adenine dinucleotide phosphate - reduced + (24R)-24,25-dihydroxycalciol => Water + Nicotinamide adenine dinucleotide phosphate + calcitetrol

Names: 1-alpha-Vitamin D-24,25-hydroxylase (D3)

Source identifiers: BiGG 1a_24_25VITD3Hm, VMH 1a_24_25VITD3Hm
MetaNetX MNXR94715
